Organism: Streptococcus pneumoniae serotype 2 (strain D39 / NCTC 7466)

Sub-pathway: CoA from (R)-pantothenate
Step 1 of 5: Pantothenate kinase, gene coaA (SPD_0733), UniProt Q04L73, EC 2.7.1.33
  (R)-pantothenate + ATP = (R)-4'-phosphopantothenate + ADP + H(+) [RHEA:16373]
  Location: Cytoplasm
  Evidence for the pathway: by sequence model
Step 4 of 5: Phosphopantetheine adenylyltransferase, gene coaD (SPD_1766), UniProt Q04IK0, EC 2.7.7.3
  (R)-4'-phosphopantetheine + ATP + H(+) = 3'-dephospho-CoA + diphosphate [RHEA:19801]
  Cofactors: Mg(2+)
  Location: Cytoplasm
  Function: Reversibly transfers an adenylyl group from ATP to 4'-phosphopantetheine, yielding dephospho-CoA (dPCoA) and pyrophosphate.
  Evidence for the pathway: by sequence model

Pathway: coenzyme A biosynthesis (cofactor biosynthesis) in Streptococcus pneumoniae serotype 2 (strain D39 / NCTC 7466).
